Organism: Homo sapiens

## Subunits
Mitogen-activated protein kinase kinase kinase 8 (MAP3K8, UniProt P41279), EC 2.7.11.25. Required for TLR4 activation of the MEK/ERK pathway. Able to activate NF-kappa-B 1 by stimulating proteasome-mediated proteolysis of NF-kappa-B 1/p105. Plays a role in the cell cycle. The longer form has some transforming activity, although it is much weaker than the activated cot oncoprotein
Nuclear factor NF-kappa-B p105 subunit (NFKB1, UniProt P19838). NF-kappa-B is a pleiotropic transcription factor present in almost all cell types and is the endpoint of a series of signal transduction events that are initiated by a vast array of stimuli related to many biological processes such as inflammation, immunity, differentiation, cell growth, tumorigenesis and apoptosis. NF-kappa-B is a homo- or heterodimeric complex formed by the Rel-like domain-containing proteins RELA/p65, RELB, NFKB1/p105, NFKB1/p50, REL and NFKB2/p52 and the heterodimeric p65-p50 complex appears to be most abundant one. The dimers bind at kappa-B sites in the DNA of their target genes and the individual dimers have distinct preferences for different kappa-B sites that they can bind with distinguishable affinity and specificity. Different dimer combinations act as transcriptional activators or repressors, respectively. NF-kappa-B is controlled by various mechanisms of post-translational modification and subcellular compartmentalization as well as by interactions with other cofactors or corepressors. NF-kappa-B complexes are held in the cytoplasm in an inactive state complexed with members of the NF-kappa-B inhibitor (I-kappa-B) family. In a conventional activation pathway, I-kappa-B is phosphorylated by I-kappa-B kinases (IKKs) in response to different activators, subsequently degraded thus liberating the active NF-kappa-B complex which translocates to the nucleus. NF-kappa-B heterodimeric p65-p50 and RelB-p50 complexes are transcriptional activators. The NF-kappa-B p50-p50 homodimer is a transcriptional repressor, but can act as a transcriptional activator when associated with BCL3. NFKB1 appears to have dual functions such as cytoplasmic retention of attached NF-kappa-B proteins by p105 and generation of p50 by a cotranslational processing. The proteasome-mediated process ensures the production of both p50 and p105 and preserves their independent function, although processing of NFKB1/p105 also appears to occur post-translationally. p50 binds to the kappa-B consensus sequence 5'-GGRNNYYCC-3', located in the enhancer region of genes involved in immune response and acute phase reactions. In a complex with MAP3K8, NFKB1/p105 represses MAP3K8-induced MAPK signaling; active MAP3K8 is released by proteasome-dependent degradation of NFKB1/p105.
TNFAIP3-interacting protein 2 (TNIP2, UniProt Q8NFZ5). Inhibits NF-kappa-B activation by blocking the interaction of RIPK1 with its downstream effector NEMO/IKBKG. Forms a ternary complex with NFKB1 and MAP3K8 but appears to function upstream of MAP3K8 in the TLR4 signaling pathway that regulates MAP3K8 activation. Involved in activation of the MEK/ERK signaling pathway during innate immune response; this function seems to be stimulus- and cell type specific. Required for stability of MAP3K8. Involved in regulation of apoptosis in endothelial cells; promotes TEK agonist-stimulated endothelial survival. May act as transcriptional coactivator when translocated to the nucleus. Enhances CHUK-mediated NF-kappa-B activation involving NF-kappa-B p50-p65 and p50-c-Rel complexes.

Enzyme or complex: ABIN2-NFKB1-MAP3K8 complex